PIAS1: pathway-derived functional interactions
Reactome functional interaction network. Organism: Homo sapiens.

- PIAS1 acts on [activation, catalysis, same complex, shared input] SUMO1.
- PIAS1 acts on [activation, catalysis] MDM2.
- PIAS1 acts on [catalysis, same reaction] AR.
- PIAS1 acts on [catalysis] BRCA1, CASP8AP2, DDX5, ESR1, FOXL2, HIC1, L3MBTL2, MBD1, MTA1, NR2C1, NR3C2, NR5A1, NR5A2, NRIP1, PPARG, SAFB, SATB1, SATB2, SP3, SUMO2, SUMO3, THRB, UBE2I, XRCC4.
- PIAS1 is acted on by [activation] IL6, IL6R, IL6ST, JAK1, LMO4.
- PIAS1 is functionally linked, without direction, to [same complex, shared input] STAT1, SUFU.
- PIAS1 is functionally linked, without direction, to [same reaction] PIAS2.
- PIAS1 is functionally linked, without direction, to [shared input] PTPN2.